Drug: Baloxavir (USAN)
KEGG drug D11278

[Properties]
  Formula: C24H19F2N3O4S
  Exact mass: 483.1064
  Mol weight: 483.49

[Efficacy]
  Antiviral

[Targets]
  Influenza A virus polymerase acidic protein

[Pathways of the targets]
  Viral genome structure (ko03230)
  Viral replication (ko03240)
  Influenza A (ko05164)

[Class]
  Antiviral
  DG03029  Anti-influenza virus agent

[Classification]
  Drug groups > Antiviral > DG03029  Anti-influenza virus agent > DG02962  Baloxavir
  Antimicrobials > Antivirals > Genome replication inhibitor > Other inhibitor

[Comment]
  Antiviral for the treatment of influenza A and B
  Chemical structure group: DG02962
  Product (DG02962): D11021<JP/US>

[Cross-references]
  CAS: 1985605-59-1
  PubChem: 384585256
  PDB-CCD: E4Z[PDBj]
